A KEGG ortholog group

Functional classification
KEGG Orthology (KO) > Brite Hierarchies > Protein families: signaling and cellular processes > Transporters
Transporters > Other transporters > Pores ion channels

This ortholog is moderate conductance mechanosensitive channel.
KEGG ortholog K22044
Symbol: ybiO

Genes in model organisms
Escherichia coli K-12 MG1655: ybiO
Bacillus subtilis subsp. subtilis 168: ykuT
Mycobacterium tuberculosis H37Rv: Rv3104c
Pseudomonas aeruginosa PAO1: PA5121
Synechocystis sp. PCC 6803: sll0985, sll1040, slr0765

Cross-references
COG: COG0668
GO: 0008381
TC: 1.A.23.3

References
Edwards MD et al. Characterization of three novel mechanosensitive channel activities in Escherichia coli. Channels (Austin) 6:272-81 (2012) doi:10.4161/chan.20998
